Organism: Homo sapiens
Category: Physiological

Proteins:
Guanine nucleotide-binding protein G(olf) subunit alpha (GNAL, P38405); Adenylate cyclase type 3 (ADCY3, O60266); Cyclic nucleotide-gated cation channel beta-1 (CNGB1, Q14028)

Genes in the diagram:
OR9Q2, CLCA1, GNB1, GNG2

Compounds and other labels in the diagram:
2-Decenal; Calcium; Chloride ion; Guanosine diphosphate adenosine; Guanosine triphosphate; Sodium; Triphosphate

Summary:
Olfaction is the chemosensory modality with the purpose of detecting airborne, volatile chemical substances in low concentrations. It is the process by which the nose detects and converts odorant molecules into electrical signals that the brain interprets as smell. This begins when odorant molecules enter the nasal cavity and dissolve in the mucus lining the olfactory epithelium. These molecules bind to specific olfactory receptors located on the cilia of olfactory sensory neurons. This binding activates a G-protein, which stimulates the production of cyclic AMP (cAMP). The increase in cAMP opens ion channels, allowing sodium (Na⁺) and calcium (Ca²⁺) ions to enter the cell, leading to depolarization. If the depolarization reaches a threshold, it triggers an action potential that travels along the olfactory nerve to the olfactory bulb in the brain. From there, the signal is relayed to higher brain regions, including the olfactory cortex, where it is interpreted as a distinct smell.

References:
PMID 23222958, PMID 8243272, PMID 14702039, PMID 27108799, PMID 3095147, PMID 1

Pathway: Olfactory Transduction OR9Q2 (SMP0693491)